Protein O-linked glycosylation 1 (Mouse)
GO-CAM causal activity model. Organism: Mus musculus.
Gene products: B3galnt2, Dag1, Pomgnt2, Pomk, Pomt1, Pomt2

Steps, upstream to downstream:
1. dolichyl-phosphate-mannose-protein mannosyltransferase activity, enabled by dolichyl-phosphate-mannose-protein mannosyltransferase complex (made of Pomt1, Pomt2) [PMID 18490429]
   dolichyl D-mannosyl phosphate(1-) + Dag1 => dolichyl phosphate(2-)
   occurs in: endoplasmic reticulum membrane [PMID 18490429]
   part of: protein O-linked glycosylation [PMID 21452199]
   provides input for step 2 (Pomgnt2 acetylglucosaminyltransferase activity)

2. acetylglucosaminyltransferase activity, enabled by Pomgnt2 [PMID 23929950, PMID 24256719]
   UDP-N-acetyl-alpha-D-glucosamine(2-) => UDP
   occurs in: endoplasmic reticulum membrane [PMID 23929950]
   part of: protein O-linked glycosylation [PMID 24256719, PMID 26060116]
   provides input for step 3 (B3galnt2 acetylgalactosaminyltransferase activity)

3. acetylgalactosaminyltransferase activity, enabled by B3galnt2 [PMID 23929950]
   UDP-N-acetyl-D-galactosamine(2-) => UDP
   occurs in: endoplasmic reticulum membrane [PMID 23929950]
   part of: protein O-linked glycosylation [PMID 23929950]
   provides input for step 4 (Pomk carbohydrate kinase activity)

4. carbohydrate kinase activity, enabled by Pomk [PMID 23929950]
   ATP(4-) => ADP(3-)
   occurs in: endoplasmic reticulum membrane [PMID 23929950]
   part of: protein O-linked glycosylation [PMID 23929950]